Curated chemical-gene interactions, Comparative Toxicogenomics Database
Organism: Homo sapiens

The compound binds to protein:
- DRD2, DRD3 (PMID 14767715)

Interactions in context:
- the compound binds to and results in increased activity of HTR1A protein (PMID 14767715)

Compound: sarizotan (MeSH C443959)
